Reaction catalysed:
- L-aspartate + acetyl-CoA = N-acetyl-L-aspartate + CoA + H(+)
Rhea reactions: L-aspartate + acetyl-CoA = N-acetyl-L-aspartate + CoA + H(+) (RHEA:14165)

Swiss-Prot proteins (5 in 5 organisms):
- Danio rerio (Zebrafish) (Brachydanio rerio): aspnat (A4IGD2)
- Homo sapiens (Human): ASPNAT (Q8N9F0)
- Mus musculus (Mouse): Aspnat (Q3UGX3)
- Rattus norvegicus (Rat): Aspnat (D3ZVU9)
- Xenopus tropicalis (Western clawed frog) (Silurana tropicalis): aspnat (A4II32)

This is EC 2.3.1.17, aspartate N-acetyltransferase.
Class: Transferases (EC 2.-.-.-) > Acyltransferases (EC 2.3.-.-) > Transferring groups other than amino-acyl groups (EC 2.3.1.-)
